Text mining of the figure suggests these Homo sapiens genes: ITK, SLC22A3, CDH1, FZR1, HIF1A, TGFB1, SERPINE1, SERPINB2, TIMP1, LOXL2, PDC, VEGFA, VEGFB, VEGFC, VEGFD, PGF, CCL2, CCN2, PIK3CA, PIK3CB, PIK3CD, PIK3CG, PIK3R3, PIK3R4, PIK3R5, PIK3R6, PIK3R1, PIK3R2, AKT1, AKT2, AKT3

Caption: The mechanism of RIF. (A) HIF-1α can increase the expression LOXL2 to promote fibrosis. The TGF-β1 reduces the expression of PHD2 resulting in HIF-1α accumulation, and this PHD2/HIF-1α signaling pathway mediates TGF-β1-induced EMT in renal tubular cells. (B) The HIF-1α/VEGF signaling pathway of glomerular endothelial cells is activated, and the increased expression of VEGF can promote activation of signal path PI3K/AKT. The activation of the signal pathway leading to abnormal angiogenesis, exacerbating glomerular fibrosis, and ultimately the loss of glomerular function. (C) In a high-glucose and hypoxia environment, HIF-1α expression increases, leading to the activation of fibrosis-promoting factors such as TIMP and PAI. HIF-1α can also activate Ang II. Ang II further stimulates TGF-β1 expression and promotes pro-fibrotic factors, including CTGF, contributing to RIF by increasing ECM synthesis
Paper: Research progress of hypoxia-inducible factor-1α and zinc in the mechanism of diabetic kidney disease. Wei Qin, et al. Front Pharmacol. 2025;16(NA). PMC11847805, F3
Pathway figure: Mechanism of RIF
